MNXR163021: TNT nitroreductase 2 Hydroxylamino 4 6 dinitrotoluene

Reaction: 2 Hydroxylamino 4 6 dinitrotoluene + 2 NAD(+) + H2O = 2,4,6-trinitrotoluene + 2 NADH
Not balanced or not checked.
Compounds:
- 2 Hydroxylamino 4 6 dinitrotoluene (MNXM1091699; biggM:2hadnt)
- NAD(+) (MNXM8; chebi:57540), C21H26N7O14P2, charge -1, SMILES NC(=O)C1=CC=C[N+]([C@@H]2O[C@H](COP(=O)([O-])OP(=O)([O-])OC[C@H]3O[C@@H](N4C=NC5=C4N=CN=C5N)[C@H](O)[C@@H]3O)[C@@H](O)[C@H]2O)=C1
- H2O (WATER; mnx:WATER), H2O, charge 0, SMILES [H]O[H]
- 2,4,6-trinitrotoluene (MNXM1094296; chebi:46053), C7H5N3O6, charge 0, SMILES CC1=C([N+](=O)[O-])C=C([N+](=O)[O-])C=C1[N+](=O)[O-]
- NADH (MNXM10; chebi:57945), C21H27N7O14P2, charge -2, SMILES NC(=O)C1=CN([C@@H]2O[C@H](COP(=O)([O-])OP(=O)([O-])OC[C@H]3O[C@@H](N4C=NC5=C4N=CN=C5N)[C@H](O)[C@@H]3O)[C@@H](O)[C@H]2O)C=CC1

The same reaction in each source database:
- BiGG TNTR2x (TNT nitroreductase 2 Hydroxylamino 4 6 dinitrotoluene): H2O H2O + 2 Nicotinamide adenine dinucleotide + 2 Hydroxylamino 4 6 dinitrotoluene = H+ + 2 Nicotinamide adenine dinucleotide - reduced + 2 4 6 Trinitrotoluene
